Type: protein
Organism: Homo sapiens

Curated causal relations that act on it:
1. ABL1 (Tyrosine-protein kinase ABL1) up-regulates the activity of [this protein] by phosphorylation.
  Evidence (PMID 24520051; Homo sapiens): In biochemical assays and in Xenopus growth cones we find that Abl kinase activity enhances the association or co-localization of CLASP2 and F-actin, consistent with previous reports of CLASP binding to actin [Tsvetkov et al., ]. In vitro, Abl phosphorylates CLASP with a Km of 1.89 µM, indicating that CLASP is a bona fide substrate.

Regulated entity: CLASRP
Identifier: Q8N2M8
Protein name: CLK4-associating serine/arginine rich protein